MNXR154758: Arsenobetaine transport in via ABC system

Reaction: ARSENOBETAINE [side 1] + H(+) [side 1] + ADP [side 1] + phosphate [side 1] = ARSENOBETAINE [side 2] + ATP [side 1] + H2O [side 1]
Mass and charge balanced. Transport between compartments.

The same reaction in each source database:
- BiGG ARSabc (Arsenobetaine transport in via ABC system): ADP C10H12N5O10P2 [cytosol] + H+ [cytosol] + Phosphate [cytosol] + ARSENOBETAINE [cytosol] = ATP C10H12N5O13P3 [cytosol] + H2O H2O [cytosol] + ARSENOBETAINE [extracellular]
